Curated chemical-gene interactions, Comparative Toxicogenomics Database (part 1 of 21)
Organism: Mus musculus

The compound results in increased expression of mRNA:
- A2ml1, Abhd17a, Abhd8, Ablim3, Acads, Acbd4, Acbd6, Ackr2, Acot1, Acp3, Acp5, Actn4, Actr6, Adam28, Adamtsl1, Adgrb2, Adgrd1, Adgre4, Adgrf4, Adgrg1, Adgrg2, Adgrg3, Adgrl3, Adig, Adprs, Adra2c, Adrb1, Adrb3, Adtrp, Agap1, Agr2, Agr3, Agrn, Ahdc1, Ajuba, Akna, Akt1s1, Alad, Alas2, Aldh3b2, Aldh3b3, Aldh4a1, Aldoc, Alox12e, Alox5, Alox5ap, Als2, Amotl2, Anapc10, Anapc11, Angptl7, Ankrd33b, Ankrd34a, Ankrd6, Ankrd9, Anks6, Ano1, Ano5, Anxa11, Anxa8, Anxa9, Aoc1, Ap1m2, Ap1s2, Ap1s3, Ap5b1, Apbb1ip, Aph1a, Apol11b, Apol7a, Apol9a, Apol9b, Aprt, Aqp5, Arf5, Arhgap23, Arhgap30, Arhgap44, Arhgap45, Arhgap9, Arhgdia, Arhgef10l, Arhgef26, Arhgef37, Arl4d, Arpc4, Arsa, Asap3, Asic2, Bnc1, Ass1, Atf5, Atg4d, Atp13a5, Atp1b1, Atp5f1d, Atp5mk, Atp6v0a4, Atp6v0e, Atp9a, Avpi1, Axin2, Azin2, B3galt4, B3gnt7, B3gnt8, B3gnt9, B4galt4, B4galt5, Bag3, Baiap2l1, Bank1, Barx2, Batf3, Bbc3, Bcam, Bcar1, Bcl6b, Bend5, Bhlha15, Bhmt, Bicdl1, Bicdl2, Bik, Bin2, Blk, Bloc1s4, Bmf, Bnipl, Boc, Bok, Bola1, Bri3, Bspry, Bst1, Btbd2, Btc, Btg2, C1d, C1galt1c1, C1qtnf12, C1qtnf2, C1qtnf4, Cabcoco1, Cacnb3, Cacng7, Cadm4, Calb1, Calhm2, Calm3, Calml3 (PMID 32156529)
- Camsap3, Cand2, Cap2, Ca6, Ca8, Card10, Casz1, Cavin1, Cavin3, Cbfa2t3, Cblc, Cbr3, Ccdc107, Drc12, Ccdc27, Ccdc85a, Ccdc85b, Ccdc85c, Ccdc92, Ccl24, Ccl28, Ccl8, Ccm2, Ccnjl, Ccr1, Ccr7, Cd14, Cd151, Cd177, Cd19, Cd2, Cd209a, Cd209b, Cd209f, Cd209g, Cd22, Cd226, Cd24a, Cd37, Cd5l, Cd69, Cd74, Cd79a, Cd79b, Cd82, Cd86, Cd9, Cda, Cdc34, Cdc42bpb, Cdc42bpg, Cdc42ep1, Cdcp1, Cdh22, Cdkl1, Cdkn1c, Xtbd1, Cdon, Cebpd, Cela1, Celsr1, Cenpb, Cenpx, Cep170b, Ces1d, Ces1e, Ces1f, Cfap161, Cfap54, Cfi, Cftr, Cgn, Chadl, Chchd10, Chchd2, Chdh, Chi3l1, Chmp4b, Chmp6, Chpf, Chrm4, Chst12, Chst4, Chst7, Ciao2b, Cidec, Ciita, Cited4, Ckmt1, Clba1, Clca2, Cldn15, Cldn2, Cldn22, Cldn5, Cldn7, Cldn8, Clec11a, Clec14a, Clec2g, Clec2l, Clec4a2, Clec4d, Clec4n, Clta, Cma1, Cmah, Cmklr1, Cmtm8, Cnga1, Cnksr1, Coa6, Col1a1, Colq, Commd1, Coprs, Coro1a, Cotl1, Cox14, Cox16, Cox4i2, Cox7a2, Cox7a2l, Cpa3, Cplx2, Cpne2, Cracdl, Cracr2b, Crb3, Creb3l1, Creb3l4, Creg1, Crip1, Crip2, Crlf2, Crls1, Crybg1, Crygb, Crygd, Csf1, Csf3, Csnk1g2, Cspg4b, Csrp1, Csrp2, Cst6, Ct55, Ctdsp1, Ctdsp2, Ctdspl (PMID 32156529)
- Ctf1, Ctla2a, Ctla2b, Cttnbp2, Ctxn1, Cxcl13, Cxcl17, Cxcr5, Cyba, Cybb, Cybrd1, Cyc1, Cyp2ab1, Cyp2c23, Cyp2s1, Cys1, Cysltr1, Cystm1, Cyth4, Cytip, Dact2, Daglb, Dapk2, Dcaf12l1, Dcaf12l2, Dcpp1, Dcpp2, Dctpp1, Dcxr, Ddah2, Ddo, Ddr1, Ddx54, Def6, Dgkz, Dhrs9, Dio1, Dio3, Dipk1c, Dll1, Dmkn, Dmp1, Dmrtc1a, Dnajc19, Dnajc6, Dnase1l3, Dock11, Dpp4, Dpt, Drd4, Dsg2, Dtnbp1, Dtx1, Dusp2, Dusp28, Dusp5, Dynlt1a, Dynlt4, Dyrk3, Edar, Edn2, Eef1e1, Efcab10, Efcab7, Efhd2, Efna2, Efnb2, Egfem1, Egfl6, Egln2, Egln3, Ehd1, Ehd4, Ehf, Eif3f, Eif3h, Eif3m, Eif4h, Elf3, Elf5, Elof1, Emc10, Emid1, Emx2, Emx2os, Endog, Eng, Enho, Entpd2, Entrep1, Epb41l4a, Epha1, Epha2, Ephb2, Ephb3, Ephb4, Ephb6, Epn3, Eps8l2, Erbb2, Erf, Erg, Ermp1, Esam, Esp8, Esyt3, Ethe1, Eva1c, Evpl, Evx1, Exoc3l2, Exoc3l4, Ezr, F13a1, F2rl1, F2rl3, F8a, Fa2h, Faim2, Fam110d, Fam117a, Fam163a, Fam167b, Fam171a2, Fam174a, Fam187b, Fam217b, Fam241b, Fam3d, Fam43a, Fam47e, Sack1h, Fbln2, Fbxl14, Fbxl15, Fbxo2, Fcer2a, Fcgbp, Fcmr, Fcrl5, Fcrla, Fdx2, Fermt1, Fermt3, Fgd2, Fgf16, Filip1, Fjx1, Fkrp, Flnc (PMID 32156529)
- Flot1, Flrt1, Fmnl1, Fndc7, Foxo6, Frem2, Frem3, Frmd4b, Fscn1, Fth1, Fuom, Fut2, Fxn, Fxyd4, Fzd1, G0s2, Gabarapl1, Gabra4, Gadd45b, Galk1, Galnt12, Galnt18, Galnt3, Galntl5, Gas1, Gata2, Gata3, Gata5, Gbp10, Gbp11, Gbp2b, Gbp3, Gbp5, Gbp8, Gchfr, Gcnt1, Gcnt3, Gdf15, Gdpd5, Gemin7, Get4, Gfod2, Gfra1, Ggh, Gimap1, Gipc1, Gjb3, Gjb5, Gjc2, Glis2, Glis3, Glrx3, Glrx5, Glt8d2, Gltp, Gmfg, Gmpr, Gna15, Gnai2, Gnl1, Golm1, Gpd1, Gpm6a, Gpn2, Gpr146, Gpr160, Ackr5, Gpr34, Gpr55, Gpr62, Gpr88, Gprc5a, Gpsm3, Gpx4, Grap, Grb7, Grhl3, Grik1, Grip1, Grm8, Grn, Gse1, Gstt3, Guca1a, Guca2b, Guk1, Gvin2, H2-Aa, H2-Ab1, H2ax, H2az2, H2-DMa, H2-DMb1, H2-DMb2, H2-Eb1, H2-Q2, H2-Q4, H2-T23, H4c11, H60c, Hand2, Hba-a1, Hba-a2, Hbb-bs, Hbb-bt, Hcar2, Hdac11, Hdc, Hddc2, Hddc3, Hdhd3, Hebp1, Hepacam, Hepacam2, Hgh1, Hhipl1, Hid1, Hilpda, Hint1, Hlcs, Hlx, Hmga1, Hoatz, Homer3, Hoxa7, Hoxb7, Hpn, Hr, Hs3st3a1, Hs3st3b1, Hs6st1, Hsd17b2, Hspa2, Hspb1, Hspb2, Htr5b, Icam2, Id3, Ier2, Ier5, Ier5l, Ifi202b, Ifi205, Ifi209, Ifi27l2a, Ifi44, Ifi44l, Ifi47, Ifit1, Ifit1bl1 (PMID 32156529)
- Ifit3, Igfbp6, Igsf5, Iigp1, Ikzf1, Ikzf3, Il16, Il17rd, Il17re, Il18r1, Il1f10, Il1rl1, Il20ra, Il20rb, Il22ra1, Il4ra, Il5ra, Ildr1, Ildr2, Immp1l, Immp2l, Inava, Inf2, Inmt, Ino80b, Insl6, Insyn1, Irak1bp1, Irf2bp1, Irf2bpl, Irf4, Irf7, Irs2, Irs3, Irx3, Irx5, Isg15, Isg20, Isoc2a, Isx, Itga7, Itgb2, Itgb3bp, Itgb4, Itgb7, Itln1, Itpa, Itpka, Itpkc, Itpr3, Jchain, Jdp2, Jund, Jup, Kap, Kcna5, Kcnab1, Kcnb1, Kcnd2, Kcne3, Kcnf1, Kcnk13, Kcnk5, Kcnn4, Kctd10, Kctd4, Kdf1, Keap1, Kif19a, Kif1c, Kifc3, Kirrel1, Klc3, Klf16, Klf2, Klf4, Klf5, Klhdc7a, Klhl36, Klk1, Klk8, Klrd1, Krt13, Krt14, Krt17, Krt80, Krtcap3, Lad1, Lag3, Lama5, Laptm5, Larp6, Lasp1, Lats2, Lbh, Lbhd2, Lcn2, Lef1, Lgals2, Lgals7, Lhx6, Lhx9, Lif, Limd2, Lin7a, Lipf, Liph, Lipt2, Lmna, Lmo2, Lpar2, Lpar3, Lpar5, Lratd1, Lrfn3, Lrg1, Lrp10, Lrp2, Lrp5, Lrp8os3, Lrrc10b, Lrrc18, Lrrc24, Lrrc26, Lrrc34, Lrrn4, Lrrn4cl, Lsm4, Lsr, Ltb, Ltbr, Ltf, Lurap1l, Lvrn, Ly6a, Ly6e, Ly6f, Ly86, Lyl1, Lynx1, Lyz1, Lzts1, Mab21l4, Macc1, Macrod1, Maff, Magi1, Magoh, Mall, Malsu1 (PMID 32156529)
- Maml3, Mamstr, Man1a, Map3k10, Map3k11, Map3k14, Map3k6, Map3k7cl, Mapk12, Mapk13, Mapk4, Mapk8ip1, Mapkapk2, Marveld3, Matn4, Mcemp1, Mcf2, Mcpt4, Mcrip2, Mcub, Mdfic2, Mdk, Med16, Med30, Med31, Medag, Megf6, Meox1, Mex3d, Mfng, Mfsd12, Mgat3, Mgll, Mgmt, Mical2, Micall2, Misp, Mknk2, Mlf2, Mmd, Mmp15, Mmp17, Mmp28, Mmp3, Mmp8, Mmp9, Mn1, Mocs3, Mogat2, Mpdz, Mpnd, Mpst, Mpz, Mrgprb1, Mrpl17, Mrpl20, Mrpl41, Mrpl43, Mrpl54, Mrpl57, Mrps24, Mrps26, Mrps33, Ms4a1, Ms4a6c, Ms4a8a, Msl3l2, Mst1r, Mtln, Mup6, Mxra7, Mybpc2, Mydgf, Myl6, Mylk3, Myo1c, Myo1d, Myo1g, Myo3b, Myo5b, Mzb1, N4bp3, Naa20, Naaa, Nab2, Napsa, Ncf1, Ncf2, Ncf4, Nck2, Ncmap, Ncr1, Ndp, Ndrg1, Ndst4, Ndufa6, Ndufb11, Ndufb4, Ndufb4c, Ndufc2, Ndufs4, Necap2, Nectin2, Nenf, Neurl3, Nfam1, Nfatc1, Nfe2l3, Nfic, Nfil3, Nfkbie, Nherf1, Nhsl1, Niban2, Ninj1, Nip7, Nkain4, Nlrp1a, Nme4, Nod1, Nog, Nol3, Nos1, Notch1, Npas2, Npas3, Npr1, Nr0b1, Nrarp, Nrg2, Nrgn, Nrtn, Nt5e, Ntf5, Ntng2, Nucb1, Nudt14, Nudt17, Nudt3, Nxn, Nxpe5, Nxph3, Nynrin, Oas1a, Oasl1, Oasl2, Oaz2, Optc, Orai2, Osbpl10 (PMID 32156529)
- Ost4, Otud1, Ovgp1, P2ry10, P2ry10b, P3h4, Pacsin2, Padi1, Padi4, Palld, Palm, Palmd, Pam, Paqr4, Pard6b, Parvb, Patj, Pax2, Pax5, Pax8, Pcbd2, Pcbp3, Pcdh1, Pcdh15, Pcdhgb6, Pcnx2, Pcp4l1, Pdcd1, Pdcd10, Pde4d, Pdk2, Pdzd2, Pdzk1ip1, Pelp1, Pfdn4, Pgap6, Pglyrp1, Pgp, Phc2, Pheta1, Phf11b, Phlda3, Pi16, Pianp, Pierce1, Piezo1, Pigp, Pigt, Pim1, Pitpnm3, Pkhd1l1, Pkp1, Pkp3, Pla2g5, Plac8, Plaur, Plcd3, Pld4, Pld5, Plekha6, Plekhf1, Plekho1, Plekhs1, Plet1os, Plin5, Pllp, Plpp1, Plxna4, Pnoc, Podxl, Pof1b, Pold4, Polr2c, Pomgnt1, Por, Pou2af1, Pou2f3, Ppm1n, Ppp1r13l, Ppp1r14a, Ppp1r1b, Ppp1r35, Ppp1r36, Ppp1r9b, Ppp2r2b, Prag1, Prdx4, Prdx5, Prg4, Prkch, Prkcz, Prkd2, Prkg2, Prph, Prr15, Prr15l, Prr29, Prr5, Prr5l, Prr7, Psma7, Psme2b, Psmg4, Ptger3, Ptger4, Ptgfrn, Ptk7, Ptpa, Ptpn13, Ptpn22, Ptpn6, Ptpn7, Ptprb, Ptprcap, Ptprf, Ptrh1, Pwwp2b, Pxdc1, Pxn, Pycr2, Rab11fip1, Rab17, Rab19, Rab1b, Rab20, Rab32, Rab6b, Rabac1, Rac2, Raet1e, Rarres1, Rasl11a, Rassf10, Rassf3, Rassf7, Rassf9, Rbp4, Rbp7, Rcan1, Rdh1, Retn, Retnla, Retreg1, Rftn1, Rgma, Rgs10, Rgs13, Rgs18, Rhbdl3, Rhob (PMID 32156529)
- Rhobtb2, Rhoc, Rhou, Rhpn2, Rin1, Rinl, Ripk4, Ripply3, Rita1, Rnaseh2c, Rnd2, Rnf128, Rnf39, Rom1, Rpa3, Rpl11, Rpl13a, Rpl15, Rpl22l1, Rpl26, Rpl31, Rpl5, Rps10, Rps14, Rps18, Rps27a, Rps27l, Rps3, Rps5, Rps6ka1, Rps7, Rragd, Rsad2, Rsph3b, Rspo1, Rspo3, Rtl6, Rtn4rl2, S100a14, S100a16, S1pr4, S1pr5, Saa3, Sac3d1, Sall1, Samd12, Samd4, Sap30, Sbk2, Sbspon, Scand1, Scart1, Scel, Scn10a, Scn1b, Scx, Sdc4, Sdf2l1, Sdk1, Sdr42e1, Selenof, Selenom, Sell, Selp, Sema3f, Sema4a, Serinc2, Serp1, Serpina3g, Serpinb2, Serpinb5, Sertm2, Sf3b4, Sf3b6, Sfn, Sfrp5, Sftpd, Sgsm1, Sh3bp4, Sh3tc2, Shb, Shisa8, Shisal1, Shisal2b, Shroom3, Siglec15, Sik2, Sipa1l1, Slc14a1, Slc15a2, Slc16a1, Slc16a9, Slc1a5, Slc67a1, Slc22a3, Slc23a3, Slc25a1, Slc25a29, Slc25a48, Slc26a3, Slc27a2, Slc28a3, Slc34a2, Slc35f1, Slc39a4, Slc41a2, Slc4a4, Slc52a3, Slc5a9, Slco1a5, Slco2a1, Slfn5, Slpi, Slurp1, Smad6, Smagp, Smdt1, Smim12, Smim22, Smim33, Smo, Smpd3, Smtnl2, Sncg, Snrnp25, Sntn, Snx20, Socs1, Sorbs3, Sox18, Sox2ot, Sox3, Sox4, Sox6, Sox7, Sox9, Spaca9, Spcs1, Spi1, Spib, Spink8, Spint1, Spint2, Spire2, Spns2, Spns3, Spred2, Spry2, Spsb2, Sptssa (PMID 32156529)
- Src, Ssbp4, Ssr4, Sstr1, Sstr4, Ssu2, St14, St8sia6, Stab1, Stac2, Stard10, Stat3, Stbd1, Stc2, Stim1, Ston1, Stum, Stx11, Susd2, Svbp, Syk, Sync, Syne3, Sytl1, Szrd1, Tal1, Tapbp, Tapbpl, Tbc1d10c, Tbc1d16, Tbc1d2, Tbc1d2b, Tbx4, Tbxa2r, Tc2n, Tcea3, Tceal3, Tcf7l1, Tcof1, Tdh, Tenm3, Tesk1, Tfcp2l1, Tfeb, Tgm1, Tgtp1, Tgtp2, Thap7, Them5, Them6, Thy1, Timd4, Timm8b, Tjp2, Tjp3, Tlnrd1, Tlr4, Tlr9, Tm4sf5, Tmed1, Tmem102, Tmem108, Tmem11, Tmem114, Tmem121, Tmem125, Tmem132a, Tmem134, Tmem141, Tmem151a, Tmem154, Tmem158, Tmem160, Tmem200b, Tmem218, Tmem238, Tmem242, Tmem255a, Tmem256, Tmem266, Cdc50b, Tmem88, Tmprss4, Tmsb4x, Tmt1a, Tmub1, Tnfaip2, Tnfaip8l2, Tnfaip8l3, Tnfrsf13b, Tnfrsf19, Tnfrsf1a, Tnfsf13b, Tnk1, Cnot12, Tns4, Tomm20, Tomm40l, Tomm5, Tor4a, Tpbgl, Tpcn1, Tprn, Tpsb2, Tpt1, Tradd, Traf1, Traf3ip3, Trappc6a, Trarg1, Trdn, Trem2, Trib1, Trim30d, Trim47, Triobp, Triqk, Trnau1ap, Trp53bp2, Trp53i11, Tsen34, Tshr, Tspan1, Tspan15, Tspan32, Tspan33, Tspan4, Tspan5, Tspan8, Tspan9, Tspo, Ttc22, Ttc32, Ttc39a, Ttc7, Ttc9, Tusc1, Tyrobp, Tysnd1, Ubald2, Ubc, Ube2e2, Ube2l6, Ubtd1, Unc119, Unc119b, Unc45b, Unc5b, Upk3b, Uqcrc1 (PMID 32156529)
- Urm1, Usf1, Vash1, Vasp, Vcpkmt, Vdr, Vegfb, Vmac, Vmn2r26, Vps37d, Vsig4, Vsig8, Vsir, Vtcn1, Vwa1, Vwf, Was, Wasf2, Wdtc1, Wfdc1, Wfdc15b, Wfdc17, Wfdc18, Wfdc2, Wfikkn2, Wnt16, Wnt2b, Wnt6, Wnt7a, Wnt7b, Wscd1, Wt1, Wtip, Wwc1, Xlr, Xpnpep2, Yif1b, Zar1, Zbp1, Zbtb11os1, Zbtb22, Zbtb42, Zbtb45, Zbtb47, Zc2hc1c, Zc3h10, Zc3h7b, Zcchc3, Zdbf2, Zfand3, Zfp13, Zfp185, Zfp268, Zfp316, Zfp366, Zfp36l1, Zfp385a, Zfp423, Zfp428, Zfp503, Zfp521, Zfp526, Zfp553, Zfp580, Zfp622, Zfp703, Zfp710, Zfp771, Zfp85, Zfp930, Zfp931, Zfp958, Zfpm1, Znhit2, Znhit3, Zscan2, Zyx (PMID 32156529)
- Aard, Abca1, Abca9, Abi3bp, Ablim1, Acot11, Acsbg1, Acta1, Acta2, Actc1, Actg2, Actn2, Acvrl1, Adam12, Adam19, Adamts12, Adamts15, Adamts17, Adamts18, Adamts19, Adamts2, Adamts5, Adamts8, Adamts9, Adamtsl2, Adcy5, Adgb, Adgra2, Adgre5, Adgrf5, Adgrg6, Adgrl4, Adgrv1, Adm, Adora2a, Adra1d, Afap1l2, Agbl2, Agtr2, Ahnak, Ak7, Akr1c14, Alcam, Aldh1a1, Aldh1a2, Alox15, Alpk1, Alx1, Alx4, Angpt1, Angptl1, Ankrd1, Anpep, Antxr2, Anxa1, Anxa3, Anxa5, Anxa6, Anxa7, Aopep, Aox3, Apela, Aplnr, Apod, Apold1, Aqp1, Aqp4, Arap1, Arap3, Arg1, Arhgap24, Arhgap27, Arhgap28, Arhgap31, Arhgdib, Arhgef16, Arhgef19, Arhgef5, Arhgef6, Armc3, Arsi, Asah2, Aspn, Atp10a, Atp1a2, Atp2a3, Atp8a1, Baiap2, Bambi, Bbox1, Bcas1, Bicc1, Birc3, Bmp2, Bmp3, Bmp4, Bmp5, Bmp6, Bmp7, Brinp1, C1ql1, C1ql3, C1qtnf1, C1qtnf6, C1qtnf7, C1ra, C1s1, C4b, Cacna1c, Cald1, Calml4, Capn1, Capn6, Capsl, Ca2, Ca3, Ca4, Casp8, Cav1, Cavin2, Cbr2, Ccdc141, Ccdc146, Ccdc162, Ccdc3, Ccdc40, Ccdc74a, Ccdc80, Cfap184, Ccn2, Ccn4, Cd109, Cd248, Cd302, Cd34, Cd40, Cd55, Cd83, Cd93, Cdc42ep3, Cdh17, Cdh26, Cdh3, Cdh5, Cdkl4, Cdkn2a, Cdkn2c, Cer1, Cetn4, Cfap126 (PMID 30951980)
- Cfap144, Cfap206, Cfap43, Cfap44, Cfap45, Cfap52, Cfap65, Cfap77, Cfap91, Cfc1, Cgnl1, Chodl, Chrd, Chsy3, Cilp, Cimap3, Cldn1, Cldn11, Cldn3, Cldn4, Cldn6, Clec1b, Clec3b, Clic5, Clstn2, Clu, Clxn, Cnn1, Cnn2, Col10a1, Col12a1, Col13a1, Col14a1, Col15a1, Col16a1, Col18a1, Col1a2, Col23a1, Col26a1, Col3a1, Col4a1, Col4a5, Col5a2, Col6a1, Col6a2, Col6a3, Col6a6, Col7a1, Col8a2, Col9a1, Colec12, Copz2, Cpz, Creb3l2, Crim1, Crispld1, Crtap, Cryab, Csgalnact1, Csrnp1, Csrp3, Cthrc1, Ctsj, Cxcl12, Cygb, Cyp26a1, Cyp2f2, Cyp39a1, Dab2, Dact1, Dcdc2a, Ddc, Ddr2, Defa-rs2, Defa-rs4, Dgkk, Dhrs3, Dio2, Dipk2a, Dkk1, Dkk2, Dlc1, Dlk1, Dmd, Dmrt1, Dnah2, Dnah5, Dnah6, Dnah7b, Dnah9, Dnai2, Dnai3, Dnajb13, Dnali1, Dnm3os, Dock10, Dpep1, Dppa3, Drc1, Drc3, Drc7, Dsc2, Dusp6, Dync1i1, Dynlrb2, Dysf, Ecel1, Ecm1, Ecm2, Ecrg4, Ecscr, Edn3, Efcc1, Efemp1, Efhc1, Efna1, Egflam, Egfr, Egr3, Ehd2, Elk3, Emcn, Emilin1, Emp1, Emp2, Emp3, En1, Enkur, Eno4, Enpp1, Enpp2, Enpp4, Epcam, Erbb3, Erich2, Ero1b, Esm1, Espn, Esrp1, Ets1, Etv4, Eva1a, Eva1b, Exph5, Eya1, Eya2, F3, F5, Fam107a, Fam114a1 (PMID 30951980)
- Fam174b, Gask1b, Fam20a, Mims2, Inka1, Fam216b, Tent5a, Fap, Farp1, Fbln1, Fbln5, Fbln7, Fbn1, Fcgrt, Ferd3l, Fgd5, Fgf5, Fgfbp1, Fhl2, Fhl3, Fibin, Filip1l, Fkbp10, Fli1, Flrt2, Flt1, Flt4, Fmn1, Fmod, Fn1, Folr1, Fosl2, Foxa1, Foxa2, Foxc1, Foxc2, Foxd1, Foxd2, Foxd4, Foxe1, Foxf1, Foxf2, Foxg1, Foxj1, Foxp2, Foxq1, Foxs1, Frem1, Fstl1, Fstl3, Fxyd5, Fzd4, Fzd5, Fzd6, Gabrg1, Gad1os, Gata6, Gbp2, Gbp6, Gcnt2, Gdnf, Gfpt2, Ghr, Gimap6, Gjb2, Gjb6, Gli1, Gna14, Gng10, Gng11, Gpc3, Gpc4, Gpr37, Gprc5c, Gpx8, Gsc, Gsn, Gstm2, Gucy1b1, Gulp1, Gxylt2, Gypc, H19, H1f2, H2ac18, H2ac24, H6pd, Hacd4, Halr1, Hand1, Hapln1, Has2, Has2os, Hbegf, Heph, Heyl, Hhex, Hic1, Hmx3, Hnf1b, Hoxa1, Hoxa3, Hoxa4, Hoxa5, Hoxb2, Hoxb3, Hoxb4, Hoxb5, Hoxb6, Hoxb8, Hoxc5, Hoxd8, Hrc, Hs3st1, Hsd11b2, Hspa12b, Hspb7, Hspb8, Htra1, Hydin, Ier3, Ifitm1, Ifitm3, Igfbp3, Igfbp4, Igfbp5, Igfbp7, Igsf1, Il11ra1, Il13ra1, Il17rc, Il1r1, Il1rap, Il33, Inhba, Drc11, Iqcg, Iqck, Iqschfp, Iqub, Irag1, Irak2, Isl1, Islr, Ism1, Itga2, Itga3, Itga4, Itga8, Itga9 (PMID 30951980)
- Itgb3, Itgb5, Itgbl1, Itih5, Itm2a, Jam2, Jam3, Jhy, Jph2, Junb, Kank4, Kazald1, Kcne4, Kcne5, Kcnj10, Kcnj2, Kcnj3, Kcnj5, Kcnj8, Kcns3, Kcp, Kdelr3, Kif26b, Kitl, Klhl30, Klhl4, Krt15, Krt18, Krt19, Krt4, Krt7, Krt8, Lacc1, Lama2, Lama4, Lamc2, Lamc3, Layn, Ldlrad4, Lefty1, Lefty2, Lepr, Lfng, Lgals1, Lgals9, Lgi3, Lgr5, Lhx1, Lhx4, Limch1, Lipg, Lmo3, Lmo7, Lmod1, Lmx1a, Lmx1b, Lox, Loxl1, Loxl4, Lpar4, Lpp, Lrfn5, Lrrc17, Lrrc23, Lrrc32, Lrrc4, Lrrc74b, Lrrk1, Lsp1, Ltbp1, Ltbp2, Ltbp4, Lum, Lypd6, Lypd6b, Lyz2, Mal2, Map3k19, Mapk15, Masp1, Mboat1, Mef2c, Meig1, Meioc, Meox2, Met, Metrn, Metrnl, Mfap2, Mfap4, Mfap5, Mgp, Mir686, Mme, Mmp11, Mmp2, Mmp23, Mmrn2, Mns1, Morn5, Moxd1, Mr1, Mrc2, Mrgprf, Msc, Msrb3, Msx1, Msx1os, Msx2, Mt3, Muc4, Mxra8, Mybpc1, Mybpc3, Myh11, Myh14, Myh3, Myh6, Myh7, Myh9, Myl12a, Myl2, Myl3, Myl9, Mylip, Mylk, Mylpf, Myocd, Myof, Myog, Myom1, Myrf, Nbl1, Ndnf, Nebl, Negr1, Nek11, Nes, Nfix, Nid1, Nid2, Nkd1, Nkd2, Nkx2-1, Nkx3-1, Nkx6-1, Nkx6-2, Nme5, Noto, Notum (PMID 30951980)
- Nphp1, Npnt, Npr3, Nptx1, Nptx2, Nr4a2, Nrg3, Nrk, Nrp1, Nrp2, Ntf3, Ntn1, Nupr1, Nxph1, Nyap2, Oaf, Odad1, Ogn, Olfml1, Olfml2a, Olfml2b, Olfml3, Olig1, Osr1, P2ry14, P3h3, P4ha2, P4ha3, Pag1, Pakap, Papss2, Parm1, Pax1, Pax9, Pbk, Pcdh12, Pcdh9, Pcdha4, Pcdhb19, Pcdhgb4, Pcolce, Pcsk1, Pde1a, Pde5a, Pde8b, Pdgfb, Pdgfc, Pdgfrb, Pdgfrl, Pdlim2, Pdlim3, Pdlim5, Pdzrn3, Peak1, Pear1, Pecam1, Peg3os, Perp, Pgf, Pgm5, Phf19, Phox2a, Phox2b, Phyhd1, Pih1d2, Pitx2, Pitx3, Pkdcc, Pla2g4a, Pla2r1, Plac9, Plat, Plau, Pld1, Pld2, Plekha2, Plekhb1, Plekhh2, Plet1, Plppr1, Pls3, Plscr4, Pltp, Plvap, Plxdc2, Plxnd1, Pmepa1, Pmp22, Podn, Pon2, Popdc2, Postn, Ppfibp2, Ppp1r14c, Ppp1r2-ps3, Prdm1, Prdm13, Prelp, Prickle1, Prkg1, Prl2c5, Prl3b1, Prom1, Prom2, Proser2, Prrx1, Prss12, Prss23, Prss8, Ptch1, Ptch2, Pter, Ptges, Ptgs1, Ptprk, Ptprv, Cavin1, Pygl, Pygm, Qpct, Rab25, Rab27a, Rab29, Rab37, Rab38, Rab7b, Rabgap1l, Ralyl, Rarb, Rarg, Rasef, Rasgrp3, Rasip1, Rasl11b, Rax, Rbm24, Rbm43, Rbp1, Rcsd1, Rdm1, Rerg, Rflna, Rhoj, Rigi, Rin3, Ripk3, Rnf43, Ror1, Ror2, Rsph1, Rsph4a (PMID 30951980)
- Rtl3, Runx1, Runx2, S100a10, S100a11, S100a6, S1pr2, S1pr3, Samd3, Samd5, Sap25, Sardh, Saxo4, Scara3, Scara5, Scube1, Sdc2, Sec14l3, Sec24d, Selenop, Sema3c, Sema3d, Sema3e, Sema5a, Serpinb11, Serpinb6a, Serpinb6b, Serpinb9, Serpine1, Serpinf1, Sertad4, Sertm1, Sh3d19, Shh, Shisa2, Six1, Six2, Slc10a4, Slc25a18, Slc38a4, Slc39a12, Slc40a1, Slc6a13, Slc6a3, Slc6a7, Slc7a2, Slco2b1, Slit3, Slitrk6, Smyd1, Snai2, Sncaip, Sned1, Snhg18, Sod3, Sohlh2, Sostdc1, Sowahb, Sp5, Spag6, Sparc, Sparcl1, Spata17, Spata18, Spef1l, Spef2, Spon2, Spp1, Spry1, Spry4, Spsb1, Sptb, Sptssb, Sqor, Srpx, Srpx2, St3gal1, St8sia4, Steap3, Stk26, Stra6, Styxl2, Sulf1, Svil, Synj2, Synpo2, Sytl2, Tacr1, Tacstd2, Tagln, Tagln2, Tbc1d8b, Tbx1, Tbx18, Tbx2, Tbx20, Tbx5, Tcf19, Tcim, Tcp11l2, Tec, Tekt4, Tenm4, Tes, Tex14, Tgfb1i1, Tgfb2, Tgfb3, Tgfbr2, Tgm2, Th, Thbd, Thbs1, Thsd4, Thsd7a, Tie1, Timp4, Tinagl1, Tll1, Tlx1, Tm4sf1, Tmc5, Tmem100, Tmem119, Tmem132c, Tmem200a, Tmem204, Tmem252, Tmem254, Tmem26, Tmem45a, Tmem64, Tmsb15l, Tmtc1, Tnc, Tnfrsf12a, Tnnc1, Tnni1, Tnnt2, Tns1, Tns2, Tns3, Tph1, Tpm1, Tpm2, Trabd2b, Traf3ip2, Trh, Tril, Trp63 (PMID 30951980)
- Trpc6, Tshz2, Tshz3, Tspan11, Tst, Ttc21a, Ttc29, Ttn, Twist1, Twist2, Tyr, Ubxn10, Unc13c, Unc93b1, Upk1b, Vamp8, Vasn, Vcan, Vcl, Vegfc, Vgll2, Vgll3, Vill, Vrtn, Vsnl1, Vstm4, Vwa5b1, Wif1, Wipf1, Wipi1, Wls, Wnk4, Wnt11, Wnt5b, Wnt9a, Zfp36 (PMID 30951980)
- Aadac, Aamp, Aar2, Abca3, Abcb8, Abcc4, Abcc6, Abcg3, Abhd13, Abhd15, Abhd17c, Abhd4, Abtb2, Acaa1a, Acad12, Acmsd, Acot4, Acot7, Acp1, Acsf3, Actr10, Actr2, Acy1, Mapda, Adamts10, Adck1, Adcy4, Adra1b, Adss1, Afg2b, Afg3l1, Ahcyl2, Aifm3, Aig1, Aimp1, Ak4, Akap1, Akap10, Akr1c19, Akr7a5, Aldh16a1, Aldh1b1, Aldh1l1, Alg1, Alg11, Alg14, Alkbh5, Alkbh7, Als2cl, Amacr, Amfr, Ampd2, Angptl6, Ankib1, Ankle2, Ankrd10, Ankrd16, Ankrd54, Antkmt, Ap1b1, Ap2a1, Ap2s1, Ap4m1, Ap5z1, Apba3, Apoc3, Arfgap2, Arhgef1, Arhgef18, Arid4b, Armc6, Arpc1a, Arsg, Arvcf, Asl, Aspg, Atg14, Atg16l1, Atg16l2, Atg4c, Atg9a, Atox1, Atp13a2, Atp2a2, Atp5f1b, Atp5f1e, Atp5mc2, Atp5mc3, Atp5me, Atp5mf, Atp5mg, Atp5mj, Atp5pf, Atp5po, Atp6v0b, Atp6v0c, Atp6v0d1, Atp6v1b2, Atp6v1e1, Atp6v1f, Atxn1, Atxn7l3, B3galnt2, B4galt7, Baat, Bach1, Banp, Bckdha, Bcl6, Bdh2, Bloc1s1, Bop1, Bphl, Brat1, Brk1, Bst2, C87436, C8g, Cacul1, Camk1d, Cant1, Capn10, Ca1, Carhsp1, Casp2, Ccdc117, Ccdc163, Ccnd3, Ccng2, Ccnl2, Cd1d2, Cd47, Cd99l2, Cdan1, Cdc42ep4, Cdk20, Cdk2ap2, Ceacam1, Celf1, Cemip2, Cenpa, Cenpq, Cep152, Cep97, Cers2, Cert1, Ces1b, Ces2a, Cfb, Cfhr4 (PMID 33221593)
- Cfp, Chac2, Chchd4, Chka, Chmp1a, Chst13, Chtop, Churc1, Cib1, Cib2, Cisd1, Clcn2, Cldn12, Cldn25, Clock, Cmbl, Cmtm4, Cog2, Commd4, Copg2, Cops9, Coq10a, Cox4i1, Cox5a, Cox7b, Cox7c, Cpeb2, Cpsf1, Cpsf7, Crbn, Crkl, Cryl1, Csnk1d, Ctnnal1, Ctnnb1, Ctns, Cyb561, Cybc1, Cyp2b10, Cyp2d11, Cyp2d40, Cyp2r1, Cyp4b1, Cyp4f14, Dag1, Dap3, Dbi, Dcaf12, Ddx31, Ddx6, Dedd2, Depdc7, Dera, Derl1, Dgat1, Dgcr2, Dgkq, Dhrs7b, Dipk1a, Dlat, Dnajb1, Dnajc10, Dnajc22, Dnajc28, Doc2g, Dok1, Dolk, Dph2, Dpp7, Dpp9, Ears2, Echs1, Edem1, Ednrb, Edrf1, Eif3i, Eif3j1, Elf1, Elf2, Elp5, Emc1, Emc3, Emg1, Eml3, Entpd8, Eps15, Eri3, Etfa, Etfb, F7, Fam120b, Fam168b, Fastkd1, Fbxl19, Fbxl6, Fbxl8, Fbxo30, Fbxo31, Fbxo33, Fbxw11, Fbxw8, Fbxw9, Fdx1, Fdxr, Fhod1, Fkbp8, Flcn, Fmc1, Fn3k, Foxo4, Fpr1, Ftl1, Furin, Gabarapl2, Gabpb2, Ganab, Gart, Gas2, Gas2l1, Gask1a, Gatd1, Gcat, Gckr, Gemin6, Get1, Ggcx, Ggt6, Ghitm, Gk, Glmp, Gls2, Gltpd2, Glyat, Glyctk, Gnai1, Gnb2, Gnmt, Gnpat, Gnptg, Gon7, Gorasp1, Gpaa1, Gpld1, Gpr155, Gpr180, Grcc10, Grhpr, Grk6, Gsdmd, Gss (PMID 33221593)
- Gsta1, Gsta2, Gsta3, Gsta4, Gsta5, Gstk1, Gstm3, Gstm4, Gtf2h2, Gtf3c4, Gtpbp6, Gucd1, H1f3, H2aj, H2az1, H2bc12, H2bc13, H2bc14, H2bc15, H2bc22, H2bc24, H2bc7, H2bc8, H2bc9, H2-K2, H2-Q5, H2-T22, H2-T11-ps, H4c12, H4c18, H4c2, H4c3, H4c8, H4c9, Haus5, Hbb-b2, Hbs1l, Hdac6, Hdhd5, Helq, Hexb, Hibadh, Hint2, Hint3, Hipk3, Hmgcl, Hnrnpl, Hnrnpll, Hspa1a, Hspa1l, Htt, Iah1, Iba57, Idua, Ifi27, Ikbkg, Imp3, Ing4, Ints3, Ip6k1, Ip6k2, Itga2b, Itprid2, Ivd, Jagn1, Jak3, Josd2, Jpt1, Kat8, Kbtbd6, Kbtbd7, Kctd2, Kif20a, Kif3c, Klf13, Klf15, Klhl21, Kyat3, Lama1, Ldah, Ldha, Ldhd, Leprot, Limd1, Llgl1, Lrrc14, Lrrc25, Lrrk2, Ltn1, Ly75, Lypla2, Lztr1, Lzts3, Mad2l1bp, Madd, Maf1, Man1b1, Map2k2, Map3k7, Mapk14, Mapk6, Mapkap1, Marcksl1-ps4, Marveld1, Mat2b, Matn2, Mau2, Maz, Mcat, Mdh1, Med12l, Med22, Med28, Mettl17, Mettl23, Mettl26, Mfhas1, Mfn2, Mfsd11, Mgat1, Mgat4b, Mgrn1, Micos13, Mief2, Miga2, Mir6236, Mir682, Mir703, Mkks, Mmadhc, Mmd2, Mmp19, Mob1a, Mob4, Mogs, Mov10, Mpc2, Mri1, Mroh1, Mroh6, Mrpl28, Mrpl36, Mrpl45, Mrpl52, Mrpl53, Mrpl9, Mrps14, Mrps18c, Mtmr3, Mul1 (PMID 33221593)
- Mup10, Mup21, Mvb12a, N4bp2l1, Nacc2, Nags, Naprt, Nat8f1, Nbas, Ndfip2, Ndrg3, Ndufa11, Ndufa2, Ndufa7, Ndufa9, Ndufaf3, Ndufaf8, Ndufb2, Ndufb6, Ndufb8, Ndufc1, Ndufs2, Ndufs3, Ndufs7, Nfkb2, Nfs1, Ngrn, Nipa2, Nipsnap3b, Nme2, Nme6, Nnmt, Notch4, Npc2, Nprl2, Nr2c2ap, Nt5c3, Nubp1, Nubpl, Nudt16, Nudt16l1, Nudt19, Nup160, Nup188, Nup210, Nup35, Nup85, Oaz1, Oaz1-ps, Ogfod2, Ogt, Oplah, Or5m9, Ormdl2, Oser1, Osgin1, Otud7b, P4ha1, Pafah2, Pald1, Pam16, Pank1, Paox, Parl, Parp10, Pcbd1, Pcnx3, Pcsk9, Pcx, Pde2a, Pebp1, Pef1, Pex6, Pfas, Pgam5, Pgap2, Pgls, Pgm2l1, Pgs1, Phc3, Phf1, Phf7, Phkg2, Pigo, Pigq, Pigv, Pik3r4, Pik3r6, Pim3, Pip4p1, Pisd-ps3, Pitpnm1, Pkd2l2, Plec, Plekhg3, Plod3, Plpp2, Pnkd, Pnpla6, Pole4, Polg, Polr1c, Ppcdc, Pphln1, Ppm1f, Ppp1r12c, Ppp1r16a, Pradc1, Prdm15, Prdx1, Prdx3, Prkd3, Prmt3, Prpsap1, Prrc2b, Prxl2b, Psap, Psd3, Psen2, Psmb10, Psmb4, Psmb5, Psmd5, Psme2, Psmg3, Psph, Ptdss1, Ptdss2, Ptger2, Ptov1, Ptpro, Pts, Pum2, Pygo2, Pyroxd2, Qdpr, Qprt, Qrsl1, Qsox1, Rab34, Rabggta, Rabif, Rack1, Raf1, Ranbp3, Rap1gds1, Rbck1, Rbm12, Rbm12b1, Rbm14 (PMID 33221593)
- Rbm18, Rbm4, Rbm42, Rbm47, Rc3h1, Rcc1l, Rdh13, Rdh16f2, Rdh18-ps, Reps2, Retreg3, Rexo5, Rgl2, Rhbdd1, Rhod, Rhot1, Riok3, Rmrp, Rn45s, Rnaseh2a, Rnf10, Rnf130, Rnf135, Rnf14, Rnf145, Rnf169, Rnf185, Rnf187, Rnf44, Rnpepl1, Ropn1l, Rpap1, Rpl10, Rpl18, Rpl31-ps12, Rpl35a, Rpl37a, Rpl39, Rpl41, Rpl6, Rpl7, Rpl7l1, Rplp2-ps1, Rpp25l, Rps13, Rps19, Rps20, Rps21, Rps28, Rps29, Rps4x, Rps8, Rps9, Rtca, Rtn3, Rubcn, Rxrb, Saa1, Saa2, Samm50, Saraf, Saysd1, Scamp2, Scarna10, Scarna2, Scarna6, Scd2, Scfd2, Scrn2, Sdhaf3, Sdhaf4, Sdhb, Sdhc, Sdhd, Sds, Sec14l1, Sec24c, Sec61b, Selenbp1, Selenbp2, Selenoh, Selenok, Selenoo, Senp5, Sergef, Serpina11, Sf3b5, Sfi1, Sft2d1, Sfxn1, Sgpl1, Sh3bgrl, Sh3gl1, Sh3tc1, Shc1, Shoc2, Sigirr, Sin3b, Sipa1, Sirpa, Siva1, Slc10a2, Slc12a2, Slc12a4, Slc15a4, Slc19a2, Slc22a27, Slc22a29, Slc22a5, Slc25a11, Slc25a19, Slc25a3, Slc25a33, Slc25a38, Slc25a5, Slc26a11, Slc2a8, Slc30a9, Slc31a2, Slc35a2, Slc35h1, Slc35e3, Slc35f5, Slc39a11, Slc39a3, Slc3a1, Slc45a3, Slc4a2, Slc5a3, Slc66a2, Slc8b1, Slirp, Smarcd2, Smim26, Tzmp1, Smim7, Smpd2, Smyd3, Snhg16, Snhg8, Snora74a, Snord15b, Snord22, Snrpb, Snrpd2, Snrpe, Snrpg, Snta1, Snx16, Snx25 (PMID 33221593)
- Snx5, Son, Spag1, Spc25, Spns1, Spopl, Sppl3, Spred1, Ssh2, St3gal3, St3gal4, Stard3nl, Stard7, Stat5b, Stx16, Suds3, Sugct, Sult1d1, Sult2a1, Sult2a5, Surf4, Susd6, Syngr2, Sypl1, Sys1, Szt2, Taf1c, Taldo1, Tarbp1, Tarbp2, Tbc1d14, Tbc1d22a, Tbrg4, Tcea1, Tcf20, Tcirg1, Tcta, Tent4b, Tep1, Tgds, Thap11, Thap4, Thnsl2, Thrb, Tigd5, Timm13, Timm9, Tk1, Tlcd2, Tlr12, Tm2d2, Tm4sf4, Tm7sf2, Tmc6, Tmcc1, Tmed9, Tmem109, Tmem115, Tmem126b, Tmem143, Tmem147, Tmem175, Tmem201, Tmem205, Tmem208, Tmem25, Tmem250, Tmem37, Tmem42, Tmem59, Tmem60, Tmem82, Tmem87a, Tmprss6, Tmt1a2, Tnpo1, Tnpo2, Toe1, Tom1l2, Tomm40, Tor1aip1, Tor1b, Tpd52l2, Tprg1l, Trappc3, Trappc4, Trappc9, Trim28, Trim65, Trmt1l, Trmt2b, Trpt1, Trrap, Tsen54, Tsku, Tsn, Tstd1, Ttc36, Ttc38, Ttc39c, Ttc7b, Tubgcp4, Txlna, Txn1, Txnl4a, Txnrd2, Tyk2, Ubac1, Ubac2, Ubb-ps, Ube2a, Ube2e3, Ube2h, Ube2i, Ubfd1, Ubr2, Ufc1, Ugdh, Ugt1a9, Ugt2a3, Ulk3, Unc50, Upf1, Uqcc2, Uqcc5, Uqcr10, Uqcr11, Uqcrfs1, Uqcrq, Urgcp, Use1, Uspl1, Vamp3, Vbp1, Vdac3, Vhl, Vma21, Vps26c, Vps51, Wdfy2, Wdr4, Wdr6, Wdr90, Wrap73, Xbp1, Xylt2, Yars1, Yars2, Ybx3, Yipf1 (PMID 33221593)
- Yipf3, Zap70, Chchd2l2, Zbtb40, Zbtb44, Zc3h11a, Zcchc2, Zdhhc6, Zdhhc7, Zfand4, Zfas1, Zfat, Zfp12, Zfp219, Zfp281, Zfp410, Zfp444, Zfp68, Zfp740, Zfp869, Zfp874b, Zfyve1, Zkscan3, Zzef1 (PMID 33221593)
- Abca5, Acbd3, Acer2, Acin1, Acot13, Acss1, Actn3, Adam8, Adamts1, Adamtsl5, Adcy7, Adgrg5, Aebp1, Akap13, Akt1, Aldh1a3, Alkbh8, Amotl1, Amy1, Anapc16, Angpt2, Ankrd49, Anxa2, Ap3d1, Apmap, App, Arcn1, Arhgap10, Arhgap29, Arhgap5, Arid1a, Arid4a, Arid5b, Armc9, Ascl1, Ate1, Atf7ip, Auts2, B3gat3, Bace2, Barx1, Baz2a, Bbx, Bclaf1, Bco1, Bgn, Bicral, Bms1, Bpnt1, Brpf3, C2, Cav2, Cbfb, Cbx6, Ccdc15, Ccdc174, Ccn5, Ccnl1, Cd96, Cdh11, Cdk5rap2, Cdkn1b, Cdkn2d, Cds1, Cenpe, Cenpn, Cep41, Cep70, Cerk, Cfap36, Chd4, Chd9, Chmp4c, Cisd2, Ckb, Clec2d, Clic4, Cmip, Cmtm3, Cnot3, Cntrl, Col5a1, Corin, Cpe, Cpeb4, Crabp1, Crabp2, Crebl2, Cryaa, Cryzl1, Csnk1a1, Cspg4, Cst3, Ctdspl2, Ctnna1, Cts3, Ctsb, Ctsg, Ctsk, Cuedc1, Cul1, Cwc25, Cysltr2, D16Ertd472e, D5Ertd579e, Ddx1, Ddx23, Ddx50, Ddx52, Def8, Dennd6a, Diaph2, Dmxl2, Dnajc3, Dpysl3, Dpysl5, Drap1, Dtx4, Dus2, Dusp3, Dusp4, Dync1h1, Ednra, Drc8, Eid2, Eif4g3, Emilin2, Enc1, Erdr1x, Etv6, Exoc3, Fahd2a, Fam168a, Fam193a, Fam204a, Fam98b, Fancm, Fbxl18, Fbxo32, Fbxw13, Fbxw7, Fez1, Fgfr1, Fgl2, Fhip2a, Fkbp7, Fktn, Fthl17e, Fto, Fus (PMID 26063408)
- Fyco1, Fzd10, Gatad1, Gjb4, Gmds, Gml, Gnas, Gnb4, Golim4, Gpatch2, Gpnmb, Gpr87, Gramd1b, Grhl2, Gripap1, Gucy1a1, Gucy1b2, Gusb, Gzmb, Gzmd, Gzme, Gzmg, H1f4, H1f6, H2ac4, H4c1, H4c14, H4c4, H4c6, Hars1, Hat1, Heatr5a, Helz, Hira, Hnrnpa0, Hnrnpa3, Hp1bp3, Hps1, Hs1bp3, Hsd11b1, Hsp90ab1, Hsp90b1, Htr2b, Huwe1, Icam1, Ift74, Il2, Il6st, Ints12, Ipo8, Itga1, Itga11, Itga6, Itgal, Itgav, Itgb6, Jmy, Kank1, Kansl3, Kars1, Kcmf1, Kdr, Kif1b, Kif26a, Klf11, Klf3, Klk4, Kmt2c, Knstrn, Kras, Kremen1, Larp4b, Lbp, Lcor, Ldhc, Leprotl1, Letm2, Lhfpl6, Lmcd1, Loxl2, Lrp1, Lrrc27, Lrrc8b, Lsg1, Lta4h, Macroh2a1, Maea, Magt1, Man2b1, Man2b2, Mapre2, Mbd3, Mbnl1, Mbnl3, Mdfi, Mdfic, Mdm2, Mia3, Micall1, Mif4gd, Mirt1, Mknk1, Mlph, Mlycd, Mmgt2, Mmp1a, Mpzl2, Mrgprg, Mrps5, Mthfd2, Mustn1, Myadm, Myl7, Myo6, N4bp2, Nap1l4, Napa, Nav3, Ncor1, Ndrg4, Nectin3, Nedd9, Nemf, Nfat5, Nfib, Nmnat3, Nop53, Npr2, Npsr1, Nr2c2, Nr2f2, Nr2f6, Nr5a2, Ntsr2, Oard1, Ogfod3, Opa3, Or2av9, Or52b2, Os9, Ostm1, Otub1, P2rx4, Padi2, Paip1, Parp14, Paxip1, Pbrm1, Pcf11, Pcgf3 (PMID 26063408)
- Pcnx1, Pdcd4, Pdpk1, Pdxk, Pdzd8, Pepf, Phactr3, Phf20, Phf3, Phldb2, Pif1, Pigh, Pink1, Pip5k1a, Pkm, Pknox1, Pla1a, Plaat3, Plce1, Plekha5, Plekho2, Plk4, Plxnb2, Pmm2, Pold1, Pou4f1, Plpp1, Ppargc1b, Ppip5k1, Ppp1r12a, Ppp1r13b, Ppp2cb, Prcc, Prdx6, Prkdc, Prl3c1, Proser1, Prrg4, Psma4, Psmd12, Ptcd3, Ptk2b, Ptprg, Pxdn, RAB1, Rab31, Rab43, Rad23b, Rad52, Rai14, Ramp3, Rapgef5, Rapgef6, Rasa3, Rassf4, Rb1cc1, Rbl2, Rbm28, Rbm46, Rbms1, Rbmx, Rbsn, Ren1, Rep15, Reps1, Rgl1, Rgs5, Riok1, Ripk1, Rmnd5a, Rnf149, Rnf168, Rnf216, Rnf4, Rnh1, Rock2, Rpl27a, Rpp40, Rprd1b, Rps3a1, Rps6ka3, Rrbp1, Rrp1, Rrp12, S1pr1, Sat1, Satb1, Scrt1, Sema3g, Septin14, Septin6, Serpinb9e, Sfmbt2, She, Siae, Siglecg, Ski, Slc17a5, Slc35a5, Slc43a3, Slc6a11, Smad5, Smarca5, Smarce1, Smim1, Smurf2, Snapc5, Snrk, Snx33, Soat1, Spon1, Sptan1, Ssbp2, Stag1, Stat6, Steap1, Steap2, Whr1, Strbp, Stxbp1, Taf1, Taok3, Tax1bp1, Tbc1d9b, Tcf4, Tdrd9, Tex261, Tfr2, Tgfb1, Tgfbr1, Tgfbrap1, Thrap3, Tjp1, Tmem219, Tmod1, Tnfrsf21, Tnfrsf9, Tnk2, Tnks, Tnrc6b, Top1, Tpp1, Trim35, Trim37, Trim6, Trim63, Trip4, Tsc22d1, Ttc39b, Ttf1 (PMID 26063408)
- Tubb2a, Tubgcp2, Txk, Txnip, Uba1, Ube2q1, Ube2r2, Ubtf, Ubxn4, Ugp2, Uhrf2, Upf2, Uri1, Usp36, Usp38, Usp47, Usp48, Utp20, Utp4, Utrn, Uxs1, Vars1, Vmn2r29, Wars2, Wdr12, Wdr5b, Xdh, Yap1, Ypel5, Zbtb43, Zbtb7c, Zbtb8a, Zcchc8, Zdhhc1, Zfc3h1, Zfhx3, Zfp267, Zfp319, Zfp61, Zfp652, Zfp667, Zgrf1, Zswim3, Zswim6, Zxda (PMID 26063408)
- Aass, Abcb4, Abcc2, Abhd14b, Abhd5, Afp, Agpat3, Airn, Ak3, Amn, Amot, Anxa4, Apobr, Apoe, Aqp8, Arhgap18, Arhgap6, Atp6v0a1, Atp7b, Atp8a2, B2m, B3gnt3, B4galnt1, B4galnt2, Bag2, Bend7, Bmp1, Bnip5, Capn2, Ca7, Card19, Ccdc68, Cd59a, Cdhr2, Cdx2, Cgrrf1, Chpf2, Chrnb1, Cited1, Clic6, Cltrn, Cnppd1, Cobll1, Cpn1, Creb3l3, Crlf1, Crtc3, Ctsa, Ctsc, Ctsh, Ctsl, Ctsz, Cxcl10, Cxcl16, Cyp1a1, Cyp26c1, Dap, Dhrs11, Dmrt3, Dnah11, Dqx1, Dram1, Eepd1, Efnb1, Elmo3, Elovl1, Emb, Eml1, Eomes, Epb41l3, Fam110c, Fam131a, Fam20c, Fbxo4, Fgfr3, Fgfr4, Fosl1, Foxa3, Foxp4, Frg2f1, Fxyd2, Gabre, Gal3st1, Galns, Gas6, Gcnt4, Ggt1, Gipc2, Gjb1, Gns, Gpr157, Gpx2, Gramd1c, Greb1, Gstm6, Gsto1, H1f0, Habp2, Hcn3, Hip1r, Hkdc1, Hnf4a, Hsd17b11, Ifi30, Ifit2, Ifnlr1, Igf2os, Igsf23, Ihh, Inha, Iqgap2, Irf6, Irs4, Kcnn1, Klb, Klc4, Klf14, Lgals3bp, Lgals4, Lgmn, Lipa, Lpin2, Lrtm2, Ly6g2, Maf, Mafk, Magec2, Maob, Mcoln3, Megf9, Mgst3, Mir22hg, Mir5125, Mkrn2os, Mllt3, Mlxipl, Mob3b, Mocos, Morc4, Mtmr11, Muc13, Myo15b, Myo7a, Myorg, Neu1, Nfia, Nostrin, Npc1l1, Npl, Nudt10 (PMID 34585602)

Compound: bisphenol A (MeSH C006780)
